MNXR158834: Thyroxine 5'-Deiodinase

Reaction: 3,3',5'-triiodo-L-thyronine + NADPH = iodide + NADP(+) + 3,3'-diiodo-L-thyronine
Mass and charge balanced.
Compounds:
- 3,3',5'-triiodo-L-thyronine (MNXM1102093; chebi:57261), C15H12I3NO4, charge 0, SMILES [NH3+][C@@H](CC1=CC(I)=C(OC2=CC(I)=C(O)C(I)=C2)C=C1)C(=O)[O-]
- NADPH (MNXM738702; chebi:57783), C21H26N7O17P3, charge -4, SMILES NC(=O)C1=CN([C@@H]2O[C@H](COP(=O)([O-])OP(=O)([O-])OC[C@H]3O[C@@H](N4C=NC5=C4N=CN=C5N)[C@H](OP(=O)([O-])[O-])[C@@H]3O)[C@@H](O)[C@H]2O)C=CC1
- iodide (MNXM1371248; chebi:16382), I, charge -1, SMILES [I-]
- NADP(+) (MNXM5; chebi:58349), C21H25N7O17P3, charge -3, SMILES NC(=O)C1=CC=C[N+]([C@@H]2O[C@H](COP(=O)([O-])OP(=O)([O-])OC[C@H]3O[C@@H](N4C=NC5=C4N=CN=C5N)[C@H](OP(=O)([O-])[O-])[C@@H]3O)[C@@H](O)[C@H]2O)=C1
- 3,3'-diiodo-L-thyronine (MNXM732211; chebi:176514), C15H13I2NO4, charge 0, SMILES [NH3+][C@@H](CC1=CC(I)=C(OC2=CC=C(O)C(I)=C2)C=C1)C(=O)[O-]

The same reaction in each source database:
- BiGG HMR_6834 (Thyroxine 5'-Deiodinase): Nicotinamide adenine dinucleotide phosphate - reduced + Reverse-triiodthyronine = Nicotinamide adenine dinucleotide phosphate + I c + 3,3'-diiodo-L-thyronine
- VMH HMR_6834: Nicotinamide adenine dinucleotide phosphate + iodide + 3,3-diiodo-L-thyronine => Nicotinamide adenine dinucleotide phosphate - reduced + reverse-triiodthyronine
- VMH HMR_6835: Nicotinamide adenine dinucleotide phosphate + 3,3-diiodo-L-thyronine + iodide => Nicotinamide adenine dinucleotide phosphate - reduced + reverse-triiodthyronine
